Cyclomaltodextrin (cpd11792) in ModelSEED biochemistry

formula C24H40O20, charge 0, mass 648.0

KEGG C00973, G10546

Consumed in:
- H2O + Cyclomaltodextrin <=> Maltodextrin (rxn06316, EC 3.2.1.54)
- H2O + Cyclomaltodextrin <=> Amylose (rxn15592, EC 3.2.1.54)